# Spectinomycin
KEGG compound C02078

[Properties]
* Formula: C14H24N2O7
* Exact mass: 332.1584
* Mol weight: 332.35

[Classification]
* Compounds with biological roles > Antibiotics > Aminoglycosides > Actinamines

[Comment]
* Same as: D08526

[Cross-references]
* CAS: 1695-77-8
* PubChem: 5164
* ChEBI: 9215
* PDB-CCD: SCM[PDBj]
* NIKKAJI: J7.562K
